References for The Core Module K+ Channel (CMKC) Family (TC 1.D.311)

Xin, P., L. Xu, W. Dong, L. Mao, J. Guo, J. Bi, S. Zhang, Y. Pei, and C.P. Chen. (2023). Synthetic K Channels Constructed by Rebuilding the Core Modules of Natural K Channels in an Artificial System. Angew Chem Int Ed Engl 62: e202217859.